MLL chromosomal translocation leads to Infant leukaemia
Key event relationship 1331, AOP-Wiki
Upstream event: MLL chromosomal translocation
Downstream event: Infant leukaemia

Taxa (evidence): mammals (high)
Life stages: Birth to < 1 month (high)
Sex: Mixed (high)

Part of:
- Inhibitor binding to topoisomerase II leading to infant leukaemia (AOP 202)

Description:
Propagation of a leukaemic cell clone is based on both blockage of differentiation to more mature cells and ability to expand in an uncontrolled way. Formation of the MLL-rearranged fusion genes and their protein products are intimately involved in both the blocked differentiation of HSPCs and the expansion of the fusion gene-carrying clone. It is believed that the fusion gene product block cell differentiation by inhibiting the normal transcriptional programs and recruiting repressor molecules such as histone deacetylase enzymes (Greaves 2002; Teitell and Pandolfi 2009). Furthermore, the fusion gene product activates other key target genes, which ultimately lead to the propagation of transformed cell lines without normal restrictions (Greaves 2015; Sanjuan-Pla et al 2015). Therefore, the potential of both differentiation blockage and clonal expansion are inherent properties of the MLL-rearranged fusion product, based on the preservation of some original functions, even if in a modified form, and on the gain of some other functions due to the sequences from the new fusion partner gene (Marschalek 2010; Sanjuan-Pla et al 2015).
In principle all MLL fusion genes are potential initiating drivers, although clinical studies have shown a preponderance with infant leukaemia for only a few of these rearrangements. For infants diagnosed with ALL, approximately 60-80% carry an MLL rearrangement (Sam et al 2012; Jansen et al 2007), with predominant fusion partners being AF4 (41%), ENL (18%), AF9 (11%) or another partner gene (10%). In particular, the fusion gene MLL-AF4 shows a specific and consistent relationship with the disease (Menendez et al., 2009): however, it has been difficult to reproduce a manifest disease resulting from this rearrangement in in vivo animal models. For AML, about 30 % of the patients carry an MLL rearrangement.
The occurrence of MLL rearrangements at a very early fetal development is highly probable on the basis of neonatal blood spot analysis and by the high concordance rate of infant leukaemia in monozygotic twins (Ford et al 1993; Gale et al 1997; Sanjuan-Pla 2015). Menendez et al (2009) showed that MLL-AF4 fusion gene is present in bone marrow mesenchymal stem cells in infant leukaemia patients, but not in patients of childhood leukaemia, suggesting that the origin of the fusion gene is probably prehaematopoietic. Consequently, the affected cell, the so called leukaemia-initiating cell, may be an early prehaematopoietic mesodermal precursor, a hematopoietic stem cell or hematopoietic progenitor cell residing mainly in the liver (Greaves 2015; Sanjuan-Pla et al 2015).
MLL translocation sites (breakpoint sequences) in the therapy-related leukaemia fall within a few base pairs of etoposide-induced enzyme-mediated DNA cleavage site. Although rearrangements associated with infant leukaemias are often more complex than those observed in treatment-related leukaemias, many are nevertheless associated with stable TopoII-mediated DNA cut sites. Although all these findings are indirect regarding infant leukaemia, they are nevertheless rather persuasive in this respect.
Growing scientific evidence, including the stable genome of the patients, suggests that infant leukaemia originates from one “big-hit” occurring during a critical developmental window of stem cell vulnerability (Andersson et al 2013; Greaves 2015). Therefore, the totality of evidence suggests the essential role of the formation of MLL-AF4 (and other partner) fusion gene and product in causing pleiotropic effects in the affected cell and directing it to the obligatory pathway to the adverse outcome of leukaemia.
Molecular mechanisms
The MLL is the most common translocation gene in infant leukaemia. The N-terminal part of MLL becomes fused in frame to one of a large number of fusion partners, but in most cases, this fusion occurs between the N-terminal MLL and either AF4, AF6, AF9, AF10 (t(10;11)(p12;q23) translocation, which encode the MLL AF10 fusion oncoproteins, observed in patients with acute myeloid leukemia), or ENL (Krivtsov and Armstrong 2007). Due to the DNA-binding properties of the N-terminal MLL motif, these fusion proteins are always nuclear and bind to target genes controlled by MLL irrespective of the normal location of the C-terminal partner.
Many fusion proteins have been shown to recruit disruptor of telomeric silencing 1-like (DOT1L or officially KMT4, a histone methyltransferase that methylates lysine 79 located within the globular domain of histone H3, H3K79) to the promoters of MLL target genes. This recruitment seems to be a common feature of many oncogenic MLL fusion proteins and results in abnormal H3K79 methylation and overexpression of several MLL target genes, such as HOXA genes coding for transcription factors involved in body patterning and hematopoiesis (Chen and Armstrong, 2015). Although DOT1L is not genetically altered in the disease per se, its mislocated enzymatic activity is a direct consequence of the chromosomal translocation. Thus, DOT1L has been proposed to be a catalytic driver of leukemogenesis (Chen and Armstrong 2015). The enzymatic activity of DOT1L is critical to the pathogenesis of MLL, because methyltransferase-deficient Dot1L is capable of suppressing growth of MLL-rearranged cells. A small-molecule inhibitor of DOT1L inhibits cellular H3K79 methylation, blocks leukemogenic gene expression, and selectively kills cultured cells bearing MLL translocations (Chen and Armstrong 2015). One of the target gene of DOT1L is BCL-2, belonging to a family of anti-apoptotic genes, which maintains the survival of the MLL-rearranged cells (Benito et al 2015). Expression of BCL-2 is high in human MLL-AF4 leukemia cells from a large number of patients. A specific BCL-2 inhibitor, ABT-199 is capable of killing MLL-AF4 leukaemia cells and prevents cell proliferation in xenograft mouse leukaemia models (Benito et al 2015). Furthermore, a MLL-AF4 cell line is sensitive to a combination of ABT-199 and DOT1L inhibitors. The figure below provides a schematic representation of the molecular pathway.
MLL-rearranged acute lymphoblestic leukemisa activate BCL-2 through H3K79 methylation and are sensitive to the BCL-2 specific antagonist ABT-199 (benito et al, Cell Rep 2015).
Possible facilitating mutated genes
Recurrent activating mutations in the components of the PI3K-RAS signalling pathway have been detected in almost half of the tested MLL-rearranged ALLs in one study (Andersson et al 2015). Prenatal origin of RAS mutations have been demonstrated also in other studies of infant leukaemia with frequencies of about 15-25 % of cases (Driessen et al 2013; Prelle et al 2013; Emerenciano et al 2015). Emerenciano et al (2015) are of the opinion that RAS mutations seem not to be driver mutations, but may aid disease onset by accelerating the initial expansion of cells.
Overall the activation of the RAS pathway could support the extremely rapid progression of the infant leukaemia. Under this view the mechanism may represent a factor modulating (i.e., increasing) the progression and severity of the adverse outcome, rather than a necessary key event (second hit) for infant leukaemia. In the transgenic MLL-AF4 mouse model, activated K-RAS accelerated disease onset with a short latency (Tamai et al 2011), possibly by augmenting the upregulation of HoxA9. In a recent study of Prieto et al (2016),the activated K-RAS enhanced extramedullary haematopoiesis of MLL-AF4 expressing cell lines and cord blood-derived CD34+ hematopoietic stem/progenitor cells that was associated with leucocytosis and central nervous system infiltration, both hallmarks of infant MLL-AF4 leukaemia. However, K-RAS activation was insufficient to initiate leukaemia, supporting that the involvement of RAS pathway is an important modifying factor in infant leukemia. It has also been demonstrated that MLL-AF6 fusion product sequesters AF6 into the nucleus to trigger RAS activation in myeloid leukaemia cells and it is possible to attenuate the activation by tipifarnib, a RAS inhibitor (Manara et al 2014).
A possibility that MLL fusions render cells susceptible to additional chromosomal damage upon exposure to etoposide was studied by introducing MLL-AF4 and AF4-MLL via CRISPR/Cas9-genome editing in HEK293 cells as a model to study MLL fusion-mediated DNA-DSB formation/repair (Castano et al 2016). In short, the expression of fusion genes does neither influence DNA signaling nor DNA-DSB repair.

Weight of evidence:
The overall scientific evidence, including the stable genome of patients, suggests that infant leukaemia originates from one “big-hit” occurring during a critical developmental window of stem cell vulnerability (Andersson et al 2013; Greaves 2015). Different from the “two-hit” model of the adult leukemias, the infant leukemia is a developmental disorder where the clonal expansion is a direct consequence of in utero MLL translocation.
There are animal models for infant leukaemia which recapitulate at least some salient aspects of the disease (Sanjuan-Pla et al 2015). However, for example the MLL-AF4 knock-in mice develop leukaemia only after a prolonged latency (Chen et al 2006), thus not recapitulating the ‘pathognomonic’ feature of infant leukaemia.

Biological plausibility:
The biological plausibility linking the MLL translocation to infant leukaemia is strong. Rearrangement in the MLL gene is commonly associated with infant acute leukaemia and the disease has unique clinical and biological feature (Ernest et al. 2002). An in utero initiation, an extremely rapid progression, and a silent mutational landscape of infant leukaemia suggest that the MLL-translocation-associated gene fusion product is itself sufficient to spawn leukaemia and no “second hit” is required. Therapy-related leukaemias following exposure to the topo II poisons such as etoposide are characterized by the MLL chromosomal translocation (Libura et al. 2006, Super et al.1993) and translocations involving MLL are associated with a gain of function and leukemogenic effect (Yu et al. 1998). A critical developmentally early window of stem cell vulnerability, involving perhaps lesions based on epigenetically controlled regulatory factors, has been suggested to explain a rare occurrence and an exceptionally short latency of infant leukaemia (Greaves 2015; Sanjuan-Pla et al 2015). In primary HSPCs genome engineered for patient specific MLL translocations it was possible to show that this specific ‘artificial’ initiation can induce a selective advantage in survival in extended culturing and a higher clonogenic potential in colony forming assay (Breese et al. 2015).

Empirical evidence:
Secondary acute leukaemia carrying MLL-r is an adverse effect observed in patients treated with etoposide . Characteristics of the disease are in many ways analogous to those in infant leukaemia (Joannides et al., 2010, 2011). This so-called therapy-associated acute leukaemia (t-AL) in adults is characterised by its short latency, <2 years between the treatment of the primary malignancy with epipodophyllotoxins and the clinical diagnosis of the secondary disease, and by the poor prognosis (Cowell and Austin, 2012; Ezoe, 2012; Pendleton et al., 2014). It is recognised that the MLL-r fusion genes are caused by etoposide because MLL-r have not been detected in bone marrow samples banked before the initiation of the treatment for the first malignancy (Cowell and Austin, 2012; Pendleton et al., 2014). Overall, the evidence supporting the causal relationship between etoposide-induced topo II inhibition and further formation of cleavage complexes leading to MLL-r is strong and could be regarded as ‘beyond reasonable doubt’. Also, the breakpoints in MLL or partner genes fall within a few base pairs of a drug-induced enzyme-mediated DNA cleavage site (Cowell and Austin, 2012, Pendleton et al., 2014; Gole and Wiesmuller, 2015). All the above disease characteristics, MLL-r, short latency and poor prognosis, strongly suggest that infant leukaemia and treatment-related leukaemia are sufficiently similar to allow for inferences to be made regarding tentative aetiological factors, molecular events and disease progression and manifestation.
A number of MLL-fusion products, such as MLL-AF9 and MLL-ENL, have shown leukemogenic potential in cord-blood stem cells. Although the MLL rearrangement is essential to develop leukaemia, it alone may not be sufficient and activation of cellular proliferation might be necessary for overt leukaemia (Nanya et al. 2015).
There are several animal models, in which MLL-AF4 fusion gene has been expressed (Chen et al 2006; Metzler et al 006; Krivtsov et al 2008; Bursen et al 2008; Tamai et al 2011). In all these models leukaemia is ultimately developed, but latency has been very protracted. In any case, one could conclude that the expression of the MLL-AF4 fusion gene is capable of developing leukaemia, but it is unknown whether facilitating or necessary changes are required during the long latency in mouse. Etoposide can induce the formation of a fusion gene as a result of a chromosomal translocation involving the mixed-lineage leukaemia (MLL, KMT2A ) gene and other partner genes through topoisomerase II (topo II) “poisoning” in animal model of human bone marrow cell graft graft (Rodriguez et al. 2020).
Gene engineered human HSPCs carrying MLL rearrangements showed that a subset of cells persisted over time and demonstrated a higher clonogenic potential in colony forming assay (Breese et al. 2015).
Transcription activator-like effector nuclease (TALEN)-mediated genome editing generated endogenous MLL-AF9 and MLL-ENL oncogenes in primary human HSPCs derived from human umbilical cord plasma (Buechele et al 2015). Engineered HSPCs displayed altered in vitro growth potential and induced acute leukaemias following transplantation in immunocompromised mice at a mean latency of 16 weeks. The leukemias displayed phenotypic and morphologic similarities with patient leukemia blasts, expressed elevated levels of crucial MLL-fusion partner target genes, displayed heightened sensitivity to DOT1L inhibition, and demonstrated increased oncogenic potential ex vivo and in secondary transplant assays.

Uncertainties and inconsistencies:
The MLL-AF4 knock-in mice develop leukaemia only after a prolonged latency (Chen et al 2006), thus not recapitulating the ‘pathognomonic’ feature of infant leukaemia. Also other animal models have been developed with similar results. Thus, an adequate experimental model for infant leukaemia is still in need.
The role of a reciprocal fusion gene AF4-MLL in leukemias is controversial: it has a transformation potential in animal model (Bursen et al 2010), but it is not expressed in all MLL-AF4 patients (Andersson et al 2015). The potential role of other reciprocal fusion genes has not been studied.
Beyond MLL rearrangements, activation of cellular proliferation by mutation or other (epi)genetic insults might be necessary for overt leukaemia. Further studies are necessary to fully understand which factors would contribute to convey a proliferative advantage, as observed in cells with MLL translocation, to leukaemia.
The product of MLL and MLL-r fusion genes are histone methyltransferases (HMT), which are the best known epigenetic mechanisms involved in MLL-r infant ALL. The main epigenetic mechanism is that MLL is a HMT with a H3K4me3 genome-wide profile. When MLL breaks and fuses to a partner it recruits DOT1L, the sole HMT H3K79me3 that thus regulates gene expression of the main MLL targets, namely HOX genes, MEIS, etc. Further epigenetic mechanisms recently proposed involved BCL2 activation through H3K70 methylation and H3K27 acetylation. Overall, the gene fusion products disrupt epigenetic pathways. The MLL-AF4 fusion protein binds to gene targets and is proposed to cause innapropiate gene activation through multiple trancription elongation and epigenetic mechanisms but further investigation is necessary to understand the exact connections between these factors and the enhancer activity.

Quantitative understanding:
Relationships between different fusion genes and subsequent leukemia types are incompletely understood. Although roughly 70-80 % of infant B-ALL leukemias carry MLL rearrangements, in 20-30 % of the cases there are no MLL rearrangements. In AML and T-ALL leukemia cases MLL rearrangements are even rarer.

Taxonomic applicability:
Rearrangement in the MLL gene is commonly associated with infant acute leukaemia and the disease has unique clinical and biological feature (Ernest et al. 2002). An in utero initiation, an extremely rapid progression, and a silent mutational landscape of infant leukaemia suggest that the MLL-translocation-associated gene fusion product is itself sufficient to spawn leukaemia and no “second hit” is required. A critical developmentally early window of stem cell vulnerability, involving perhaps lesions based on epigenetically controlled regulatory factors, has been suggested to explain a rare occurrence and an exceptionally short latency of infant leukaemia (Greaves 2015; Sanjuan-Pla et al 2015). These unique characteristics indicate that biological domain for this KER is specific to an early in-utero exposure condition.

References:
Andersson AK, Ma J, Wang J, et al.; St. Jude Children's Research Hospital and Washington University Pediatric Cancer Genome Project. The landscape of somatic mutations in infant MLL-rearranged acute lymphoblastic leukemias. Nature Genetics 2015 Apr;47(4):330-337. doi: 10.1038/ng.3230.
Benito JM, Godfrey L, Kojima K, et al. MLL-Rearranged Acute Lymphoblastic Leukemias Activate BCL-2 through H3K79 Methylation and Are Sensitive to the BCL-2-Specific Antagonist ABT-199. Cell Reports 2015 Dec 29;13(12):2715-27. doi: 10.1016/j.celrep.2015.12.003.
Breese EH, Buechele C., Dawson C., Cleary ML, Porteus MH. 2015. Use of genome engineering to create patient specific MLL translocation in primary hematopietic stem and progenitor cells. Public Library of Science (PLoS ONE) 2015; DOI: 10.1371/journal.pone.0136644.
Buechele C, Breese EH, Schneidawind D, Lin CH, Jeong J, Duque-Afonso J, Wong SH, Smith KS, Negrin RS, Porteus M, Cleary ML. MLL leukemia induction by genome editing of human CD34+ hematopoietic cells. Blood 2015 Oct 1;126(14):1683-1694. doi: 10.1182/blood-2015-05-646398.
Bursen A, Schwabe K, Ruster B, et al. The AF4.MLL fusion protein is capable of inducing ALL in mice without requirement of MLL.AF4. Blood Journal 2010;115(17):3570-3579.
Castano J, Herrero AB, Bursen A, Gonzalez F, Marschalek R, Gutierrez NC,Menendez P. Expression of MLL-AF4 or AF4-MLL fusions does not impact the efficiency of DNA damage repair. Oncotarget. 2016 Apr 22. doi: 10.18632/oncotarget.8938.
Chen C-W, Armstrong SA. Targeting DOT1L and HOX gene expression in MLL-rearranged leukemia and beyond. Experimental Hematology 2015; 43: 673-684.
Chen W, Li Q, Hudson WA, Kumar A, Kirchhof N, Kersey JH. A murine Mll-AF4 knock-in model results in lymphoid and myeloid deregulation and hematologic malignancy. Blood 2006;108(2): 669-677.
Driessen EM, van Roon EH, Spijkers-Hagelstein JA, Schneider P, de Lorenzo P, Valsecchi MG, Pieters R, Stam RW. Frequencies and prognostic impact of RAS mutations in MLL-rearranged acute lymphoblastic leukemia in infants. Haematologica. 2013 Jun;98(6):937-44. doi: 10.3324/haematol.2012.067983.
Ernest P, Wang J, Korsmeyer SJ. The role of MLL in hematopoiesis and leukemia. Current opinion in hematology 2002; 9: 282-287.
Ernest P, Fisher JK, Avery W, Sade S, Foy D, Korsmeyer SJ. Definitive hematopoiesis requires the mixed-lineage leukemia gene. Developmental Cell 2004; 6: 437-443
Ezoe S. Secondary leukemia associated with the anti-cancer agent, etoposide, a topoisomerase II inhibitor. Int J Environ Res Public Health. 2012 Jul;9(7):2444-53. doi: 10.3390/ijerph9072444
Ford AM, Ridge SA, Cabrera ME, Mahmoud H, Steel CM, Chan LC, et al. In utero rearrangements in the trithorax-related oncogene in infant leukaemias. Nature. 1993; 363(6427):358–60. doi: 10.1038/363358a0
Gale KB, Ford AM, Repp R, Borkhardt A, Keller C, Eden OB, et al. Backtracking leukemia to birth: identification of clonotypic gene fusion sequences in neonatal blood spots. Proc Natl Acad Sci USA. 1997; 94(25):13950–4.
Gole B, Wiesmüller L. Leukemogenic rearrangements at the mixed lineage leukemia gene (MLL)-multiple rather than a single mechanism. Front Cell Dev Biol. 2015 Jun 25;3:41. doi: 10.3389/fcell.2015.00041.
Greaves M. Childhood leukaemia. BRITISH MEDICAL JOURNAL 2002; 324: 283-287
Greaves M. When one mutation is all it takes. Cancer Cell. 2015;27(4):433-434.
Hess JL, Yu BD, Li B, Hanson RD, Korsmeyer SJ. Defect in yolk sac hematopoiesis in mll-null embryos. Blood 1997; 90; 1799-1806.
Jansen MW, Corral L, van der Velden VH, Panzer-Grumayer R, Schrappe M, Schrauder A et al.. Immunobiological diversity in infant acute lymphoblastic leukemiais related to the occurence and type of MLL rearrangment. Leukemia 2007; 21(4): 633-641.
Joannides M, Grimwade D. Molecular biology of therapy-related leukaemias. Clin Transl Oncol 2010 Jan;12(1):8-14. doi: 10.1007/s12094-010-0460-5.
Joannides M, Mays AN, Mistry AR, Hasan SK, Reiter A, Wiemels JL, Felix CA, Coco FL, Osheroff N, Solomon E, Grimwade D. Molecular pathogenesis of secondary acute promyelocytic leukemia. Mediterr J Hematol Infect Dis 2011;3(1):e2011045. doi: 10.4084/MJHID.2011.045.
Libura JoJ., Slater DJ, Felix C., Richardson C. 2004. T-AML-like MLL rearrangements are induced by etoposide in primary human CD34+ cells and remain stable after clonal expansion. Blood Journal DOI 10.1182/blood-2004-07-2683.
Krivtsov AV, Armstrong SA. MLL translocations, histone modifications and leukaemia stem-cell development. Nature Reviews Cancer. 2007 Nov;7(11):823-33.
Krivtsov AV, Feng Z, Lemieux ME, et al. H3K79 methylation profiles define murine and human MLL-AF4 leukemias. Cancer Cell. 2008;14(5): 355-368.
Manara E, Baron E, Tregnago C, Aveic S, Bisio V, Bresolin S, Masetti R, Locatelli F, Basso G, Pigazzi M. MLL-AF6 fusion oncogene sequesters AF6 into the nucleus to trigger RAS activation in myeloid leukemia. Blood Journal 2014 Jul 10;124(2):263-272. doi: 10.1182/blood-2013-09-525741.
Marschalek R. Mechanisms of leukemogenesis by MLL fusion proteins. British Journal of Haematology 2010; 152: 141-154. doi: 10.1111/j. 1365-2141.2010.08459.x
Menendez P, Catalina P, Rodriguez R, Melen GJ, Bueno C, Arriero M, Garcia-Sanchez F, Lassaletta A, Garcia-Sanz R, Garcia-Castro J. Bone marrow mesenchymal stem cells from infants with MLL-AF4+ acute leukemia harbor and express the MLL-AF4 fusion gene. J Exp Med. 2009 Dec 21;206(13):3131-41. doi: 10.1084/jem.20091050.
Metzler M, Forster A, Pannell R, et al. A conditional model of MLL-AF4 B-cell tumourigenesis using invertor technology. Oncogene. 2006;25(22):3093-3103.
Nanya M, Sato M, Tanimoto K, Tozuka M, Mizutani S, Takagi M. Dysregulation of the DNA Damage Response and KMT2A Rearrangement in Fetal Liver Hematopoietic Cells. Public Library of Science (PLoS ONE). 2015 Dec 11;10(12):e0144540. doi: 10.1371/journal.pone.0144540.
Pendleton M, Lindsey RH Jr, Felix CA, Grimwade D, Osheroff N. Topoisomerase II and leukemia. Ann N Y Acad Sci. 2014 Mar;1310:98-110. doi: 10.1111/nyas.12358.
Prieto C, Stam RW, Agraz-Doblas A, Ballerini P, Camos M, Castano J, Marschalek R, Bursen A, Varela I, Bueno C, Menendez P. Activated KRAS cooperates with MLLAF4 to promote extramedullary engraftment and migration of cord blood CD34+ HSPC but is insufficient to initiate leukemia. Cancer Researchearchearch. 2016 Feb 2. pii:canres.2769.2015.
Rodríguez‐Cortez, V C, Menéndez, P, 2020. Genotoxicity of permethrin and clorpyriphos on human stem and progenitor cells at different ontogeny stages: implications in leukaemia development. EFSA supporting publication 2020: 17( 5): EN‐1866. 35 pp. doi: 10.2903/sp.efsa.2020.EN‐18
Sam TN, Kersey JH, Linabery AM, Johnson KJ, Heerema NA, Hilden JM, et al. MLL gene rearrangements in infant leukaemia vary with age at diagnosis and selected demographic factors: a Children’s Oncology Group (COG) study. Pediatric Blood and Cancer 2012; 58 (6): 836-839.
Sanjuan-Pla A, Bueno C, Prieto C, Acha P, Stam RW, Marschalek R, Menendez P. Revisiting the biology of infant t(4;11)/MLL-AF4+ B-cell acute lymphoblastic leukemia. Blood Journal 2015; 126(25): 2676-2685 DOI 10.1182/blood-2015-09-667378.
Super HJ, McCabe NR, Thirman MJ, et al. 1993. Rearrangements of the MLL gene in therap-related acute myeloid leukaemia in patients previously treated with agents targeting DNA-topoisomerase II. Blood; (82) 3705-11.
Tamai H, Inokuchi K. Establishment of MLL/AF4 transgenic mice with the phenotype of lymphoblastic leukemia or lymphoma. Journal of Nippon Medical School 2013;80(5):326-327.
Tamai H, Miyake K, Takatori M, Miyake N, Yamaguchi H, Dan K, Shimada T, Inokuchi K. Activated K-Ras protein accelerates human MLL/AF4-induced leukemo-lymphomogenicity in a transgenic mouse model. Leukemia. 2011 May;25(5):888-91. doi: 10.1038/leu.2011.15.
Teitell MA, Pandolfi PP. Molecular genetics of acute lymphoblastic leukemia. Annual Review of Pathology 2009; 4: 175-198.
Udroiu I., Sgura A., genotoxicity sensitivity of the developing hematopoietic system. 2012. mutation Research 2012; 767:1-7.
Yu BD, Hanson RD, Hess JL, Horning SE, Korsmeyer SJ, 1998. MLL, a mammalian trithorax-group gene, functions as a transcriptional maintenance factor in morphogenesis. Proceedings of the National Academy of SciencesUSA (95) 10632-36.